Ortholog: pre-mRNA-processing factor 6
KEGG ortholog K12855
Symbol: PRPF6, PRP6

Pathways
  Spliceosome (map03040)

Diseases
  Retinitis pigmentosa (H00527)

Functional classification
  KEGG Orthology (KO) > Brite Hierarchies > Protein families: genetic information processing > Spliceosome
  Spliceosome > Complex B > U4/U6.U5 tri-snRNP components > U5 snRNP specific factors
  Spliceosome > Complex C > U4/U6.U5 tri-snRNP components > U5 SnRNP specific factors

Genes in model organisms
  Homo sapiens (human): PRPF6
  Mus musculus (house mouse): Prpf6
  Drosophila melanogaster (fruit fly): Prp6
  Caenorhabditis elegans (nematode): prp-6
  Saccharomyces cerevisiae (budding yeast): PRP6
  Arabidopsis thaliana (thale cress): EMB2770
  Rattus norvegicus (rat): Prpf6
  Danio rerio (zebrafish): prpf6
  Schizosaccharomyces pombe (fission yeast): prp1
  Oryza sativa japonica (Japanese rice): 4349020

Cross-references
  COG: COG0457

References
  Zhao Y et al. Activation function-1 domain of androgen receptor contributes to the interaction between subnuclear splicing factor compartment and nuclear receptor compartment. Identification of the p102 U5 small nuclear ribonucleoprotein particle-binding protein as a coactivator for the receptor. J Biol Chem 277:30031-9 (2002) doi:10.1074/jbc.M203811200
  Bottner CA et al. Multiple genetic and biochemical interactions of Brr2, Prp8, Prp31, Prp1 and Prp4 kinase suggest a function in the control of the activation of spliceosomes in Schizosaccharomyces pombe. Curr Genet 48:151-61 (2005) doi:10.1007/s00294-005-0013-6
